# SARNP (SAP domain containing ribonucleoprotein)

Organism: Homo sapiens
Source: CollecTRI2
Regulator class: candidate transcription cofactor
Content: signed links from curated resources and from text mining of abstracts (ExTRI2); counts in brackets are statements of an increase or a decrease

Activated targets (2):
- VIM (vimentin): ExTRI2; PMID 31313837
- CDH2 (cadherin 2): ExTRI2; PMID 31313837

Repressed targets (1):
- CDH1 (cadherin 1): ExTRI2 (0 up, 4 down); PMID 31313837
